Sulfosulfuron: biotransformation pathway (enviPath, EAWAG-SOIL)

Distribution of radioactivity and identified compounds in the four soils are shown in Tables 8.1.1-15 to 8.1.1-18, respectively. Total recoveries ranged from 92.9% to 103.3%. Non-extractable radioactivity increased throughout the study to give maximum levels on day 233 for three of the four soils where they ranged from 35.1% to 46.7%. The fourth soil (Otzberg) gave a maximum level of 46.6% of non-extractable radioactivity on day 120, but was still at 42.3% on day 233. Volatile radioactivity identified as 14CO2 represented 10.0% to 32.4% of the applied radioactivity by day 233. Metabolites identified as >10% of the applied radioactivity were Desmethyl sulfosulfuron, Sulfonamide, and Guanidine. Desmethyl sulfosulfuron reached max 33.5% AR in Itingen soil (I). Max levels in the other soils ranged from 6.4-20.5%. Sulfonamide reached max 23.2% in Speyer 2.2 soil (II). In the other soils it reached 6.3-8.4%. Levels of both these metabolites decreased towards the end of the incubation period. Guanidine reached max 18.8% in the Otzberg soil (III). In the other soils Guanidine reached max 4.9-14.6%. Levels of Guanidine decreased towards the end of the study in two of the soils, in the other two it was still increasing or had reached a plateau at study end. The only other identified metabolite of note was Aminopyrimidine, which reached a maximum level of 9.6% on day 14 in the Speyer 2.2 soil (II) and remained above 5% until day 154 by which time it had decreased to 4.4%. In the other soils Aminopyrimidine was present as <5% AR except on two sampling dates (days 7 and 28) in the Wormingford soil (IV). Two other low-level metabolites were identified, Urea and Sulfonylbiuret, which reached maximum levels of 2.3% and 5.2% of the applied radioactivity, respectively. Five unidentified metabolites were detected at low levels in at least one soil: M5, M8, M9, M10, and M11. Each metabolite accounted for a maximum of 0.8 to 3.8 % of applied radioactivity. The pathways were based on the results from the present [soil lysimeter] study, as well as the results of aerobic soil degradation studies. Direct hydrolysis of the urea bridge of Sulfosulfuron leads to Sulfonamide and Aminopyrimidine (not shown in figure). This transformation would occur via an intermediate of an unstable carbamic acid. Oxidative demethylation gives Desmethyl sulfosulfuron. Demethylation renders the pyrimidine moiety of Sulfosulfuron susceptible to hydrolysis which results in the ring opened Guanidine and Sulfonylbiuret. Hydrolysis of the terminal urea moiety of the biuret metabolite leads to Sulfonylurea. Hydrolysis of the sulfonylurea linkage of the Sulfonylurea, Guanidine or Sulfonylbiuret metabolites also results in formation of Sulfonamide.